Reaction: (S)-4-hydroxymandelate + Acceptor = 4-hydroxyphenylglyoxylate + a reduced two electron carrier
Not balanced or not checked.
Compounds:
- (S)-4-hydroxymandelate (MNXM1301; chebi:17210), C8H7O4, charge -1, SMILES O=C([O-])[C@@H](O)C1=CC=C(O)C=C1
- Acceptor (MNXM8975; keggC:C00028)
- 4-hydroxyphenylglyoxylate (MNXM2085; chebi:58586), C8H5O4, charge -1, SMILES O=C([O-])C(=O)C1=CC=C(O)C=C1
- a reduced two electron carrier (MNXM36; metacycM:Donor-H2), H4*, charge 0, SMILES [H][*]([H])([H])[H]

The same reaction in each source database:
- ModelSEED: (S)-4-Hydroxymandelate + Acceptor = 4-Hydroxybenzoylformate + Donor-H2

Names: 4-HYDROXYMANDELATE-OXY-RXN.c; 4-HYDROXYMANDELATE-OXY-RXN.e

Source identifiers: ModelSEED rxn18922, ModelSEED rxn18923
MetaNetX MNXR175208
